A compound

[Properties]
Formula: C30H16O9
Exact mass: 520.0794
Mol weight: 520.44

[Classification]
Lipids > PK  Polyketides > PK13 Aromatic polyketides > PK1304 Anthracenes and phenanthrenes

Name of this compound: Pseudohypericin
KEGG compound C10392

[Cross-references]
CAS: 55954-61-5
PubChem: 12578
LIPIDMAPS: LMPK13040014
KNApSAcK: C00002855
NIKKAJI: J393.133A
